Pathway: ubiquinone biosynthesis
Organism: Coxiella burnetii (strain CbuG_Q212) (Coxiella burnetii (strain Q212))

Class: Cofactor biosynthesis

Member: 3-demethoxyubiquinol 3-hydroxylase, gene coq7 (CbuG_0245), UniProt B6J3G0, EC 1.14.99.60
  a 5-methoxy-2-methyl-3-(all-trans-polyprenyl)benzene-1,4-diol + AH2 + O2 = a 3-demethylubiquinol + A + H2O [RHEA:50908]
  Cofactors: Fe cation
  Location: Cell membrane; Peripheral membrane protein
  Evidence for the pathway: by sequence model
Member: 4-hydroxybenzoate octaprenyltransferase, gene ubiA (CbuG_1957), UniProt B6J375, EC 2.5.1.39
  all-trans-octaprenyl diphosphate + 4-hydroxybenzoate = 4-hydroxy-3-(all-trans-octaprenyl)benzoate + diphosphate [RHEA:27782]
  Cofactors: Mg(2+)
  Location: Cell inner membrane; Multi-pass membrane protein
  Function: Catalyzes the prenylation of para-hydroxybenzoate (PHB) with an all-trans polyprenyl group. Mediates the second step in the final reaction sequence of ubiquinone-8 (UQ-8) biosynthesis, which is the condensation of the polyisoprenoid side chain with PHB, generating the first membrane-bound Q intermediate 3-octaprenyl-4-hydroxybenzoate.
  Evidence for the pathway: by sequence model
Member: Ubiquinone/menaquinone biosynthesis C-methyltransferase UbiE, gene ubiE (CbuG_2026), UniProt B6J3P6, EC 2.1.1.163, 2.1.1.201
  a 2-demethylmenaquinol + S-adenosyl-L-methionine = a menaquinol + S-adenosyl-L-homocysteine + H(+) [RHEA:42640]
  a 2-methoxy-6-(all-trans-polyprenyl)benzene-1,4-diol + S-adenosyl-L-methionine = a 5-methoxy-2-methyl-3-(all-trans-polyprenyl)benzene-1,4-diol + S-adenosyl-L-homocysteine + H(+) [RHEA:28286]
  Evidence for the pathway: by sequence model
Member: Ubiquinone biosynthesis O-methyltransferase, gene ubiG (CbuG_1657), UniProt B6J1W2, EC 2.1.1.222, 2.1.1.64
  a 3-demethylubiquinol + S-adenosyl-L-methionine = a ubiquinol + S-adenosyl-L-homocysteine + H(+) [RHEA:44380]
  a 3-(all-trans-polyprenyl)benzene-1,2-diol + S-adenosyl-L-methionine = a 2-methoxy-6-(all-trans-polyprenyl)phenol + S-adenosyl-L-homocysteine + H(+) [RHEA:31411]
  Function: O-methyltransferase that catalyzes the 2 O-methylation steps in the ubiquinone biosynthetic pathway.
  Evidence for the pathway: by sequence model
